Ubiquinone biosynthesis in Escherichia coli O139:H28 (strain E24377A / ETEC)

Class: Cofactor biosynthesis

Member: 4-hydroxybenzoate octaprenyltransferase, gene ubiA (EcE24377A_4593), UniProt A7ZUR2, EC 2.5.1.39
  all-trans-octaprenyl diphosphate + 4-hydroxybenzoate = 4-hydroxy-3-(all-trans-octaprenyl)benzoate + diphosphate [RHEA:27782]
  Cofactors: Mg(2+)
  Location: Cell inner membrane; Multi-pass membrane protein
  Evidence for the pathway: by sequence model
Member: Chorismate pyruvate-lyase, gene ubiC (EcE24377A_4592), UniProt A7ZUR1, EC 4.1.3.40
  chorismate = 4-hydroxybenzoate + pyruvate [RHEA:16505]
  Location: Cytoplasm
  Evidence for the pathway: by sequence model
Member: 3-octaprenyl-4-hydroxybenzoate carboxy-lyase, gene ubiD (EcE24377A_4362), UniProt A7ZU48, EC 4.1.1.98
  a 4-hydroxy-3-(all-trans-polyprenyl)benzoate + H(+) = a 2-(all-trans-polyprenyl)phenol + CO2 [RHEA:41680]
  Cofactors: prenylated FMN, Mn(2+)
  Location: Cell membrane; Peripheral membrane protein
  Function: Catalyzes the decarboxylation of 3-octaprenyl-4-hydroxy benzoate to 2-octaprenylphenol, an intermediate step in ubiquinone biosynthesis.
  Evidence for the pathway: by sequence model
Member: Ubiquinone/menaquinone biosynthesis C-methyltransferase UbiE, gene ubiE (EcE24377A_4354), UniProt A7ZU40, EC 2.1.1.163, 2.1.1.201
  a 2-demethylmenaquinol + S-adenosyl-L-methionine = a menaquinol + S-adenosyl-L-homocysteine + H(+) [RHEA:42640]
  a 2-methoxy-6-(all-trans-polyprenyl)benzene-1,4-diol + S-adenosyl-L-methionine = a 5-methoxy-2-methyl-3-(all-trans-polyprenyl)benzene-1,4-diol + S-adenosyl-L-homocysteine + H(+) [RHEA:28286]
  Function: Methyltransferase required for the conversion of demethylmenaquinol (DMKH2) to menaquinol (MKH2) and the conversion of 2-polyprenyl-6-methoxy-1,4-benzoquinol (DDMQH2) to 2-polyprenyl-3-methyl-6-methoxy-1,4-benzoquinol (DMQH2).
  Evidence for the pathway: by sequence model
Member: Ubiquinone biosynthesis O-methyltransferase, gene ubiG (EcE24377A_2527), UniProt A7ZP50, EC 2.1.1.222, 2.1.1.64
  a 3-demethylubiquinol + S-adenosyl-L-methionine = a ubiquinol + S-adenosyl-L-homocysteine + H(+) [RHEA:44380]
  a 3-(all-trans-polyprenyl)benzene-1,2-diol + S-adenosyl-L-methionine = a 2-methoxy-6-(all-trans-polyprenyl)phenol + S-adenosyl-L-homocysteine + H(+) [RHEA:31411]
  Evidence for the pathway: by sequence model
Regulator: Probable protein kinase UbiB, gene ubiB (EcE24377A_4356), UniProt A7ZU42, EC 2.7.-.-
  Location: Cell inner membrane; Multi-pass membrane protein
  Function: Is probably a protein kinase regulator of UbiI activity which is involved in aerobic coenzyme Q (ubiquinone) biosynthesis.
